Proto-oncogene vav with Phosphate (Proto-oncogene vav, VAV1, UniProt P15498)

Organism: Homo sapiens
Cofactors: Phosphate

Regulation
Tyrosine-protein kinase SYK with Phosphate activates (+) Proto-oncogene vav with Phosphate
Proto-oncogene vav with Phosphate activates (+) Ras-related C3 botulinum toxin substrate 1

Function
Couples tyrosine kinase signals with the activation of the Rho/Rac GTPases, thus leading to cell differentiation and/or proliferation.